Regulon: TPP regulon
Species: Mycobacterium vanbaalenii PYR-1
Database: RegPrecise 3
Biological process: Thiamine biosynthesis
Effector: Thiamine pyrophosphate
Regulator family: RF00059
Regulog: TPP - Mycobacteriaceae
Regulator type: RNA regulatory element
Size: 5 genes in 2 operons
Method: comparative genomics reconstruction; positions are relative to the first gene's start codon

Regulated operons:
- thiO-thiS-thiG. Element: ACGGGAGTCCCGGGT... at -91 (score 40.4). Genes: thiO (Mvan_0708): Glycine oxidase ThiO (EC 1.4.3.19); thiS (Mvan_0709): Sulfur carrier protein ThiS; thiG (Mvan_0710): Thiazole biosynthesis protein ThiG.
- thiC-thiD. Element: CACTAACGCGGGAGC... at -98 (score 47.4). Genes: thiC (Mvan_0725): Thiamin biosynthesis protein ThiC; thiD (Mvan_0724): Phosphomethylpyrimidine kinase (EC 2.7.4.7).
